Pathway: chorismate biosynthesis
Organism: Chlorobium phaeobacteroides (strain BS1)

Class: Metabolic intermediate biosynthesis

Sub-pathway: chorismate from D-erythrose 4-phosphate and phosphoenolpyruvate
Step 4 of 7: Shikimate dehydrogenase (NADP(+)), gene aroE (Cphamn1_1774), UniProt B3ELA4, EC 1.1.1.25
  shikimate + NADP(+) = 3-dehydroshikimate + NADPH + H(+) [RHEA:17737]
  Function: Involved in the biosynthesis of the chorismate, which leads to the biosynthesis of aromatic amino acids. Catalyzes the reversible NADPH linked reduction of 3-dehydroshikimate (DHSA) to yield shikimate (SA).
  Evidence for the pathway: by sequence model
Step 5 of 7: Shikimate kinase, gene aroK (Cphamn1_0960), UniProt B3EPX3, EC 2.7.1.71
  shikimate + ATP = 3-phosphoshikimate + ADP + H(+) [RHEA:13121]
  Cofactors: Mg(2+)
  Location: Cytoplasm
  Function: Catalyzes the specific phosphorylation of the 3-hydroxyl group of shikimic acid using ATP as a cosubstrate.
  Evidence for the pathway: by sequence model
Step 6 of 7: 3-phosphoshikimate 1-carboxyvinyltransferase, gene aroA (Cphamn1_2175), UniProt B3ENJ1, EC 2.5.1.19
  3-phosphoshikimate + phosphoenolpyruvate => 5-O-(1-carboxyvinyl)-3-phosphoshikimate + phosphate [RHEA:21256]
  Location: Cytoplasm
  Function: Catalyzes the transfer of the enolpyruvyl moiety of phosphoenolpyruvate (PEP) to the 5-hydroxyl of shikimate-3-phosphate (S3P) to produce enolpyruvyl shikimate-3-phosphate and inorganic phosphate.
  Evidence for the pathway: by sequence model
Step 7 of 7: Chorismate synthase, gene aroC (Cphamn1_0922), UniProt B3EPI9, EC 4.2.3.5
  5-O-(1-carboxyvinyl)-3-phosphoshikimate = chorismate + phosphate [RHEA:21020]
  Cofactors: FMNH2
  Function: Catalyzes the anti-1,4-elimination of the C-3 phosphate and the C-6 proR hydrogen from 5-enolpyruvylshikimate-3-phosphate (EPSP) to yield chorismate, which is the branch point compound that serves as the starting substrate for the three terminal pathways of aromatic amino acid biosynthesis. This reaction introduces a second double bond into the aromatic ring system.
  Evidence for the pathway: by sequence model
